Pathway figure: Closthioamide biosynthesis gene cluster and proposed routes to diaminopropane incorporation
Paper: An Unexpected Split‐Merge Pathway in the Assembly of the Symmetric Nonribosomal Peptide Antibiotic Closthioamide. Kyle L. Dunbar, et al. Angew Chem Int Ed Engl. 2021 Feb 19;60(8):4104-4109. PMC7898593, Figure 1

Caption: Closthioamide biosynthesis gene cluster and proposed routes to diaminopropane incorporation. A) Structure of closthioamide (CTA) with diaminopropane (DAP) core colored red. B) CTA biosynthesis gene cluster. PHBA; p‐hydroxybenzoic acid. C) Proposed CTA biosynthetic pathway. Steps that have been previously characterized are outlined in a green box while the uncharacterized portion of the pathway is outlined in a gray box. Two possible routes (i and ii) for DAP formation and incorporation are displayed.
